IGF2-mediated signaling pathways and the functional roles of IGF receptors
From renal development to pathology: An analysis of the multilevel role of insulin-like growth factor 2 (Review). Yuping Sun, et al. Mol Med Rep. 2026 Jan;33(1). PMC12598457, F1

IGF2-mediated signaling pathways and the functional roles of IGF receptors. This schematic illustrates the interactions between IGF2 and its primary receptors: IR-A, IGF1R and IGF2R (CI-M6PR). The arrow thickness indicates the relative binding affinity. IR-A and IGF1R are tyrosine kinase receptors. Upon IGF2 binding, they activate the PI3K/Akt and MAPK signaling pathways, promoting cell survival, proliferation and metabolic regulation. By contrast, IGF2R lacks signaling capability and primarily functions to internalize and target IGF2 for lysosomal degradation, thus regulating its bioavailability. It also transports M6P-tagged proteins and modulates the TGF-β pathway, influencing extracellular matrix dynamics and tissue homeostasis. IGF, insulin-like growth factor; IGF1R/IGF2R, IGF1/2 receptor; CI-M6PR, cation-independent mannose-6-phosphate receptor; IR-A, insulin receptor isoform A

Candidate Homo sapiens genes, from OCR of the figure and alias matching: IGF1R, IGF2, IGF2R
